PDE10A (Homo sapiens): relations recorded in Recon X
Pathway Commons derived these pairs by rule from the database's reactions. Any PMIDs belong to those reactions, and may not test the pair.

PDE10A catalyses a step that follows the step catalysed by ADCY1 [PMID 1427768, 1677768, 2001286, 2114169, 3104109, 6328915 and 60 more]; ADCY10 [PMID 1427768, 1677768, 2001286, 2114169, 3104109, 6328915 and 60 more]; ADCY3 [PMID 1427768, 1677768, 2001286, 2114169, 3104109, 6328915 and 61 more]; ADCY4 [PMID 1427768, 1677768, 2001286, 2114169, 3104109, 6328915 and 60 more]; ADCY5 [PMID 1427768, 1677768, 2001286, 2114169, 3104109, 6328915 and 60 more]; ADCY6 [PMID 1427768, 1677768, 2001286, 2114169, 3104109, 6328915 and 60 more]; ADCY7 [PMID 1427768, 1677768, 2001286, 2114169, 3104109, 6328915 and 60 more]; ADCY9 [PMID 1427768, 1677768, 2001286, 2114169, 3104109, 6328915 and 60 more]; GUCY1A1 [PMID 1352257, 1356371, 7601467, 7761400, 7777544, 7954658 and 31 more]; GUCY1A2 [PMID 1352257, 1356371, 7601467, 7761400, 7777544, 7954658 and 31 more]; GUCY1B1 [PMID 1352257, 1356371, 7601467, 7761400, 7777544, 7954658 and 31 more]; GUCY1B2 [PMID 1352257, 1356371, 7601467, 7761400, 7777544, 7954658 and 31 more]; GUCY2C [PMID 1352257, 7601467, 7761400, 7777544, 7954658, 8786098 and 24 more]; GUCY2D [PMID 1352257, 1356371, 7601467, 7761400, 7777544, 7954658 and 31 more]; GUCY2F [PMID 1352257, 1356371, 7601467, 7761400, 7777544, 7954658 and 31 more]; NPR1 [PMID 1352257, 7601467, 7761400, 7777544, 7954658, 8786098 and 24 more].
PDE10A catalyses a step that precedes the step catalysed by AACS [PMID 8884271, 9210593, 9419816, 10725373, 10872825, 10906126 and 14 more]; ACSL1 [PMID 8884271, 9210593, 9419816, 10725373, 10872825, 10906126 and 14 more]; ACSL3 [PMID 8884271, 9210593, 9419816, 10725373, 10872825, 10906126 and 14 more]; ACSL4 [PMID 8884271, 9210593, 9419816, 10725373, 10872825, 10906126 and 14 more]; AK1 [PMID 8884271, 9210593, 9419816, 10725373, 10872825, 10906126 and 13 more]; AK5 [PMID 8884271, 9210593, 9419816, 9434148, 10725373, 10872825 and 14 more]; AK7 [PMID 8884271, 9210593, 9419816, 10725373, 10872825, 10906126 and 13 more]; AKR1A1 [PMID 8786098, 8884271, 9210593, 9419816, 9624146, 9716380 and 12 more]; AKR1B1 [PMID 8786098, 8884271, 9210593, 9419816, 9624146, 9716380 and 12 more]; ALDH1A3 [PMID 8884271, 9210593, 9419816, 10725373, 10872825, 10906126 and 15 more]; ALDH3A1 [PMID 8884271, 9210593, 9419816, 10725373, 10872825, 10906126 and 15 more]; ALDH3B1 [PMID 8884271, 9210593, 9419816, 10725373, 10872825, 10906126 and 15 more]; ALDH3B2 [PMID 8884271, 9210593, 9419816, 10725373, 10872825, 10906126 and 15 more]; AMPD1 [PMID 1400401, 1429593, 2345176, 8562305, 8884271, 9102399 and 26 more]; AMPD2 [PMID 1400401, 1429593, 2345176, 8562305, 8884271, 9102399 and 26 more]; AMPD3 [PMID 1400401, 1429593, 2345176, 8562305, 8884271, 9102399 and 26 more]; BAAT [PMID 8884271, 9210593, 9419816, 10725373, 10872825, 10906126 and 14 more]; FASN [PMID 8884271, 9210593, 9419816, 9759482, 10725373, 10872825 and 16 more]; GMPR [PMID 218932, 8188226, 8557689, 8786098, 8884271, 9210593 and 16 more]; GMPR2 [PMID 218932, 8188226, 8557689, 8786098, 8884271, 9210593 and 16 more]; GPD2 [PMID 1924964, 2009071, 2884217, 7341659, 8884271, 9210593 and 18 more]; GUK1 [PMID 8663313, 8786098, 8884271, 9210593, 9419816, 9624146 and 11 more]; LEFTY1 [PMID 438652, 6173037, 8884271, 9210593, 9419816, 10725373 and 18 more]; NT5C2 [PMID 8450671, 8786098, 8884271, 9210593, 9419816, 9624146 and 21 more]; OXSM [PMID 8884271, 9210593, 9419816, 9759482, 10725373, 10872825 and 16 more].
PDE10A catalyses a step that precedes the step catalysed by PRPS1 [PMID 8884271, 9210593, 9419816, 10725373, 10872825, 10906126 and 13 more]; PRPS2 [PMID 8884271, 9210593, 9419816, 10725373, 10872825, 10906126 and 13 more]; PYCR1 [PMID 438652, 6173037, 8884271, 9210593, 9419816, 10725373 and 18 more]; PYCR2 [PMID 438652, 6173037, 8884271, 9210593, 9419816, 10725373 and 18 more]; PYCR3 [PMID 438652, 6173037, 8884271, 9210593, 9419816, 10725373 and 18 more]; SLC27A2 [PMID 8884271, 9210593, 9419816, 10725373, 10872825, 10906126 and 13 more].
PDE10A controls consumption of 3',5'-cyclic AMP(1-) [PMID 8562305, 8884271, 9102399, 9210593, 9371714, 9419816 and 22 more]; 3',5'-cyclic GMP(1-) [PMID 8786098, 8884271, 9210593, 9419816, 9624146, 9716380 and 10 more].
PDE10A controls production of adenosine 5'-monophosphate [PMID 8884271, 9210593, 9419816, 10725373, 10872825, 10906126 and 13 more]; guanosine 5'-monophosphate(2-) [PMID 8557689, 8786098, 8884271, 9210593, 9419816, 9624146 and 12 more].